DEGs from GSE49028 dataset of binge ethanol-treated mice on signaling pathways related to anxiety and locomotor activity
PMC12041846

Possible Homo sapiens genes, matched automatically to the figure's text: LEP, HTR1B, HTR2B, CD44, MMP3, KALRN, GNA11, GNA13, GNA12, MAP3K5, SRC, PC, RHOA, RYR2, GAP43, FOXO1, MAPT, GSK3B, JUN, CASP3
